# Glycogen storage disease type X
KEGG disease H01951
Category: Inherited metabolic disorder

Glycogen storage disease type X (GSD-X) is an autosomal recessive disorder of glycogen metabolism. GSD-X is caused by mutations in the PGAM2 gene, which encodes the muscle phosphoglycerate mutase. The typical presentations are exercise intolerance, cramps, and myoglobinuria.

Genes:
- PGAM2 (phosphoglycerate mutase 2)

Pathways:
- Glycolysis / Gluconeogenesis (hsa00010)

Networks:
- Glycogen metabolism (nt06017)

Parent group:
- Glycogen storage disease
- Muscle glycogen storage disease

Classification:
- Human diseases in ICD-11 classification > 05 Endocrine, nutritional or metabolic diseases > Metabolic disorders > Inborn errors of metabolism > 5C51  Inborn errors of carbohydrate metabolism
- Pathway-based classification of diseases > Carbohydrate metabolism > nt06017  Glycogen metabolism

Cross-references:
- ICD-11: 5C51.3
- MeSH: C536176
- OMIM: 261670

References:
- Tsujino S et al. The molecular genetic basis of muscle phosphoglycerate mutase (PGAM) deficiency. Am J Hum Genet 52:472-7 (1993) PMID:8447317
